A KEGG ortholog group

Functional classification
* KEGG Orthology (KO) > Brite Hierarchies > Protein families: metabolism > Peptidases and inhibitors
* Peptidases and inhibitors > Peptidase inhibitors > Family I25: cystatin family

This ortholog is cystatin-8.
KEGG ortholog K13904
Symbol: CST8

Genes in model organisms
* Homo sapiens (human): CST8
* Mus musculus (house mouse): Cst8
* Rattus norvegicus (rat): Cst8

Cross-references
* GO: 0004869

References
* Cornwall GA and Hann SR. Transient appearance of CRES protein during spermatogenesis and caput epididymal sperm maturation. Mol Reprod Dev 41:37-46 (1995) PMID:7619504
* Kordis D and Turk V. Phylogenomic analysis of the cystatin superfamily in eukaryotes and prokaryotes. BMC Evol Biol 9:266 (2009) doi:10.1186/1471-2148-9-266
